Increase, Protein oxidation leads to Increase, Abnormal osmoregulation
Key event relationship 2090, AOP-Wiki
Upstream event: Increase, Protein oxidation
Downstream event: Increase, Abnormal osmoregulation

Part of:
- Excessive reactive oxygen species production leading to mortality (1) (AOP 327)